The Ras-related Rab GTPase (RrRG) Family (TC 8.A.248)

Transporter Classification Database family. Class 8: Accessory Factors Involved in Transport; subclass 8.A: Auxiliary transport proteins.

The Ras-related Rab GTPase (RrRG) Family Rab GTPases play important roles in regulating many transport processes. These include transport between the golgi, endoplasmic reticulum and vesicles of eukaryotic cells. There are many RAB proteins which are annotated by number: Rab1a, Rab1b, Rab2a, Rab2b, Rab3a, Rab3b, Rab3c, Rab4a, Rab4b, Rab5a, Rab5b, Rab5c, etc. etc. There are more than 50 of them in UniProt in humans alone. Proteins in this family will be listed only for a few of these proteins here in TCDB. They regulate interactions between the golgi, the ER, the organelles, and intracellular vesicles in addition to other functions, influencing the activities of several independent transport systems (Parray 2025).